MNXR193894: reaction in the MetaNetX namespace

Reaction: (R)-dihydroglycitein + NADP(+) = H(+) + glycitein + NADPH
Mass and charge balanced.
EC numbers: 1.3.1.M28

The same reaction in each source database:
- MetaCyc RXN-22412: (R)-dihydroglycitein + NADP+ <= glycitein + NADPH + H+
